3-hydroxyanthranilate:oxygen 3,4-oxidoreductase (decyclizing)
KEGG reaction R02665

Equation
3-Hydroxyanthranilate + Oxygen <=> 2-Amino-3-carboxymuconate semialdehyde

Compounds
Oxygen (C00007, O2)
3-Hydroxyanthranilate (C00632, C7H7NO3)
2-Amino-3-carboxymuconate semialdehyde (C04409, C7H7NO5)

Substrate-product pairs
3-Hydroxyanthranilate / 2-Amino-3-carboxymuconate semialdehyde (RC00387)

Pathways
Tryptophan metabolism (map00380)
Metabolic pathways (map01100)
Biosynthesis of cofactors (map01240)

Modules
Tryptophan metabolism, tryptophan => kynurenine => 2-aminomuconate (M00038)
NAD biosynthesis, tryptophan => quinolinate => NAD (M00912)

Enzymes
3-hydroxyanthranilate 3,4-dioxygenase (EC 1.13.11.6)

Orthologs
3-hydroxyanthranilate 3,4-dioxygenase (HAAO, K00452): human HAAO; budding yeast BNA1

Cross-references
RHEA: 17956
